depudecin biosynthetic gene cluster (FunBGCs FBGC00288)

Organism: Fusarium langsethiae Fl201059
Core enzymes: HR-PKS

Genes, in cluster order
- DEP6 (FLAG1_09231; KPA37940.1; 611 aa, +): transcription factor DEP6
- DEP5 (FLAG1_09232; KPA37941.1; 2371 aa, -): polyketide synthase DEP5
- DEP4 (FLAG1_09233; KPA37942.1; 580 aa, +): FAD-dependent monooxygenase DEP4
- DEP3 (FLAG1_09234; KPA37943.1; 550 aa, +): major facilitator superfamily transporter DEP3
- DEP2 (FLAG1_09235; KPA37944.1; 521 aa, -): FAD-dependent monooxygenase DEP2
- DEP1 (FLAG1_09236; KPA37945.1; 365 aa, +): epoxide hydrolase DEP1

References: PMID 28460114, doi:10.1093/molbev/msx145